Acetylcholinesterase (AchE) Inhibition leads to Increase, CNS Neural cell death
Key event relationship 3063, AOP-Wiki
Upstream event: Acetylcholinesterase (AchE) Inhibition
Downstream event: Increase, CNS Neural cell death

Part of:
- Neuron defect induced early behavioral change (AOP 471)